# CADM2
Type: protein
Organism: Homo sapiens
Identifier: Q8N3J6
Protein name: Cell adhesion molecule 2

Targets:
- CADM2 up-regulates Cell_adhesion (phenotype) (indirect). PMID 17967169
- CADM2 up-regulates the activity of PTK2 (indirect). PMID 29506532